Type: synthetic organic

Targets:
- 5-HT2B receptor [HTR2B] (agonist, full agonist; pKd 8.7; human; PMID 12738034)
- 5-HT2C receptor [HTR2C] (agonist; human)
- 5-HT6 receptor [HTR6] (agonist, full agonist; pKd 8.7; human; PMID 9284367)
- 5-HT6 receptor [Htr6] (agonist, full agonist; pKd 8.6-8.7; rat; PMID 9225298, 10327430)
- 5-HT7 receptor [Htr7] (agonist, full agonist; pKd 8.2; rat; PMID 10327430)
- 5-HT7 receptor [HTR7] (agonist, full agonist; pKd 8.5-8.6; human; PMID 9303561)

Ligand: [3H]LSD